Organism: Homo sapiens
EC: 2.7.7.19, 2.7.7.52
Specific function: Poly(A) polymerase that creates the 3'-poly(A) tail of specific pre-mRNAs. Localizes to nuclear speckles together with PIP5K1A and mediates polyadenylation of a select set of mRNAs, such as HMOX1. In addition to polyadenylation, it is also required for the 3'-end cleavage of pre-mRNAs: binds to the 3'UTR of targeted pre-mRNAs and promotes the recruitment and assembly of the CPSF complex on the 3'UTR of pre-mRNAs. In addition to adenylyltransferase activity, also has uridylyltransferase activity. However, the ATP ratio is higher than UTP in cells, suggesting that it functions primarily as a poly(A) polymerase. Acts as a specific terminal uridylyltransferase for U6 snRNA in vitro: responsible for a controlled elongation reaction that results in the restoration of the four 3'-terminal UMP-residues found in newly transcribed U6 snRNA. Not involved in replication-dependent histone mRNA degradation.

Associated metabolites
Uridine triphosphate; Pyrophosphate; Adenosine triphosphate

Gene Ontology
Biological process: mRNA polyadenylation; mRNA cleavage; snRNA processing
Cellular component: nuclear speck; nucleolus
Molecular function: polynucleotide adenylyltransferase activity; zinc ion binding; RNA uridylyltransferase activity; ATP binding; metal ion binding; mRNA 3'-UTR binding

Protein: Speckle targeted PIP5K1A-regulated poly(A) polymerase (gene TUT1, UniProt Q9H6E5, HMDBP11967, locus 11q12.2); also called Star-PAP, RNA-binding motif protein 21, U6 snRNA-specific terminal uridylyltransferase 1, RNA-binding protein 21, U6-TUTase